enabled by ZNF750 Hsap PMID:37115925
Organism: Homo sapiens
Type: Gene Ontology causal activity model
Gene products: DEGS2, DGAT2, ELOVL6, ELOVL7, SMPD3, ZNF750

Activities:
1. promoter-specific chromatin binding, enabled by ZNF750 [direct assay: PMID 37115925]
   input: ELOVL7 [PMID 37115925]; ELOVL6 [PMID 37115925]; SMPD3 [PMID 37115925]; DGAT2 [PMID 37115925]; DEGS2 [PMID 37115925]
   part of: regulation of transcription by RNA polymerase II [PMID 37115925]